# Cocarboxylase hydrochloride
KEGG drug D07739
Also called: Bivitasi (TN)

[Properties]
Formula: C12H19N4O7P2S. HCl. Cl
Exact mass: 495.9905
Mol weight: 497.23

[Efficacy]
Supplement (vitamin B1)

[Comment]
See Vitamin B1
Coenzyme form of vitamin B1
Chemical structure group: DG02934

[Cross-references]
CAS: 23883-45-6
PubChem: 51092035
LigandBox: D07739
